Aflatoxin biosynthesis

ModelSEED model template for Gram-positive bacteria, version 7. Each reaction is followed by the functional roles that bring it into a model.

S-Adenosyl-L-methionine + 6-Demethylsterigmatocystin <=> S-Adenosyl-homocysteine + H+ + Sterigmatocystin (rxn02232; conditional)
S-Adenosyl-L-methionine + Sterigmatocystin <=> S-Adenosyl-homocysteine + H+ + O-Methylsterigmatocystin (rxn02231; conditional)